Relations of Homo sapiens STAT6 in PhosphoSitePlus, through Pathway Commons

STAT6 has its phosphorylation controlled by MAPK8 [PMID 9153303, 21123173]; TBK1 [PMID 22000020].
STAT6 has its state changed by MAPK8 [PMID 9153303, 21123173]; TBK1 [PMID 22000020].